Reaction: 8(R)-HPODE <-> (9Z,12Z)-(7S,8S)-Dihydroxyoctadeca-9,12-dienoate (SABIO-RK)